Organism: Homo sapiens
Source: PhosphoSitePlus regulatory sites

Modified sites with a known effect (8):
- K6 acetylation: __MLGAVkMEGHEPS | function: protein stabilization | process: transcription, induced | PMID 24875183
- S107 phosphorylation: AGMGPHLsPSLSPLG | domain Forkhead_N | process: carcinogenesis, induced; cell growth, induced; transcription, inhibited; signaling pathway regulation | PMID 22196886
- S111 phosphorylation: PHLSPSLsPLGGQAA | domain Forkhead_N | process: carcinogenesis, induced; cell growth, induced; transcription, inhibited; signaling pathway regulation | PMID 22196886
- T156 phosphorylation: KTYRRSYtHAKPPYS | domain Forkhead_N | function: intracellular localization | process: transcription, altered | PMID 14500912
- K259 acetylation: QKRFKCEkQLALKEA | function: protein stabilization; intracellular localization | process: transcription, induced | PMID 23416070; 24875183
- K264 acetylation: CEKQLALkEAAGAAG | function: protein stabilization | process: transcription, induced | PMID 24875183
- K274 acetylation: AGAAGSGkKAAAGAQ | function: protein stabilization | process: transcription, induced | PMID 24875183
- K275 acetylation: GAAGSGKkAAAGAQA | function: protein stabilization | process: transcription, induced | PMID 24875183

Protein: FOXA2 (forkhead box A2)
Protein type: DNA-binding; Transcription factor
UniProt: Q9Y261
